Organism: Pseudomonas aeruginosa PAO1
Source: PAMDB

Metabolites:
L-Serine; Palmityl-CoA; Sulfate; Water

Pathway: Sphingolipid metabolism (pae00600)